MNXR162644: 2-succinyl-5-enolpyruvyl-6-hydroxy-3-cyclohexene-1-carboxylate synthase

Reaction: 2-Succinyl-5-enolpyruvyl-6-hydroxy-3-cyclohexene-1-carboxylate + CO2 = 2-oxoglutarate + isochorismate
Not balanced or not checked.
Compounds:
- 2-Succinyl-5-enolpyruvyl-6-hydroxy-3-cyclohexene-1-carboxylate (MNXM1094116; biggM:sephcpc)
- CO2 (MNXM13; chebi:16526), CO2, charge 0, SMILES O=C=O
- 2-oxoglutarate (MNXM1368744; chebi:16810), C5H4O5, charge -2, SMILES O=C([O-])CCC(=O)C(=O)[O-]
- isochorismate (MNXM799; chebi:29780), C10H8O6, charge -2, SMILES C=C(O[C@H]1C=CC=C(C(=O)[O-])[C@@H]1O)C(=O)[O-]

The same reaction in each source database:
- BiGG SEPHCHCS_h (2-succinyl-5-enolpyruvyl-6-hydroxy-3-cyclohexene-1-carboxylate synthase): CO2 CO2 + 2-Succinyl-5-enolpyruvyl-6-hydroxy-3-cyclohexene-1-carboxylate = 2-Oxoglutarate + H+ + Isochorismate
